Compound: Carbetocin
KEGG compound C18365

## Properties
Formula: C45H69N11O12S
Exact mass: 987.4848
Mol weight: 988.16

## Comment
Same as: D07229

## Cross-references
CAS: 37025-55-1
PubChem: 124489039
ChEBI: 59204
